Pathway: N-acetylneuraminate degradation
Organism: Clostridioides difficile (strain 630) (Peptoclostridium difficile)

Class: Amino-sugar metabolism

Sub-pathway: D-fructose 6-phosphate from N-acetylneuraminate
Step 3 of 5: N-acetylmannosamine-6-phosphate 2-epimerase, gene nanE (CD630_22410), UniProt Q185B2, EC 5.1.3.9
  an N-acyl-D-mannosamine 6-phosphate => an N-acyl-D-glucosamine 6-phosphate [RHEA:23932]
  aldehydo-N-acetyl-D-mannosamine 6-phosphate => N-acetyl-D-glucosamine 6-phosphate [RHEA:25257]
  Function: Epimerase involved in the degradation of sialic acid. Converts N-acetylmannosamine-6-phosphate (ManNAc-6-P) to N-acetylglucosamine-6-phosphate (GlcNAc-6-P).
  Evidence for the pathway: by sequence model
Step 5 of 5: Glucosamine-6-phosphate deaminase, gene nagB (CD630_10110), UniProt Q18AL0, EC 3.5.99.6
  alpha-D-glucosamine 6-phosphate + H2O = beta-D-fructose 6-phosphate + NH4(+) [RHEA:12172]
  Evidence for the pathway: by sequence model
